COPG1 (coatomer protein complex, subunit gamma)
Signalling relations curated in SPIKE. Organism: Homo sapiens.

Interacts with: BRF2 (Y2H) [PMID 17145710, 17353931]; ILK (Y2H) [PMID 17145710, 17353931]; TSC22D1 (Y2H) [PMID 17145710, 17353931]; EXOC5 (IP) [PMID 16713569]; MYO3A; PHB2 (Y2H) [PMID 17145710, 17353931]; COPB1 (IP) [PMID 16713569]; SIL1 (IP) [PMID 17353931]; TRAF6 (Y2H) [PMID 17145710, 17353931]; GBF1 (IP) [PMID 19039328]; HLA-B (Y2H) [PMID 17145710, 17353931]; MAGED1 (Y2H) [PMID 17145710, 17353931]; GSTK1 (Y2H) [PMID 17145710, 17353931]